Heme A biosynthesis in Rickettsia rickettsii (strain Sheila Smith)

Class: Porphyrin-containing compound metabolism

Sub-pathway: heme A from heme O
Step 1 of 1: Heme A synthase, gene ctaA (A1G_01955), UniProt A8GRD0, EC 1.17.99.9
  Fe(II)-heme o + 2 A + H2O => Fe(II)-heme a + 2 AH2 [RHEA:63388]
  Cofactors: heme b
  Location: Cell membrane; Multi-pass membrane protein
  Function: Catalyzes the conversion of heme O to heme A by two successive hydroxylations of the methyl group at C8. The first hydroxylation forms heme I, the second hydroxylation results in an unstable dihydroxymethyl group, which spontaneously dehydrates, resulting in the formyl group of heme A.
  Evidence for the pathway: by sequence model
